Cellular Signaling Pathways Modulated by Low-intensity Extracorporeal Shock Wave Therapy
Cellular Signaling Pathways Modulated by Low-intensity Extracorporeal Shock Wave Therapy. Tianshu Liu, et al. Int J Impot Res. 2019 May;31(3):170-176. PMC6587965, F1

Li-ESWT: Low-intensity extracorporeal shock wave therapy; Frizzled: receptor of WNT; BDNF: Brain-derived neurotrophic factor; GSK-3β: Glycogen synthase kinase-3 beta; β-Cat: beta-catenin; PI3K: Phosphoinositide 3-kinase; Akt: Protein kinase B (PKB), also known as Akt; Src: Src is short for sarcoma, a Proto-oncogene tyrosine-protein kinase Src; TSC2: Tuberous Sclerosis Complex 2; GFR: growth factor receptor; RAS: molecules of MAPK/ERK pathway; RAF: molecules of MAPK/ERK pathway; MEK: mitogen-activated protein kinase kinase; mTORC1:mammalian target of rapamycin complex 1; FAK: Focal Adhesion Kinase; VEGF: Vascular Endothelial Growth Factor ; SOS: Son of Sevenless

Text mining of the figure suggests these Homo sapiens genes: BDNF, SRC, TSC2, CAT, MTOR
Text mining of the figure suggests these Mus musculus genes: Bdnf, Src, ras, Tsc2, Cat, Mtor
